homo-UWM6 (cpd35870) in ModelSEED biochemistry

formula C20H20O6, charge 0, mass 356.374; SMILES CC[C@]1(O)CC(=O)[C@@H]2c3cc4cccc(O)c4c(O)c3C(=O)C[C@]2(O)C1; InChIKey GTXXEPMRSWKOGD-IHPCNDPISA-N

MetaCyc CPD-18166

Formed in:
- 3 NADPH + O2 + 4 H+ + 3,5,7,9,11,13,15,17,19-nonaoxohenicosanoate => 5 H2O + 3 NADP + CO2 + homo-UWM6 (rxn43118)
Consumed in:
- homo-UWM6 => H2O + 2,3-dehydro-homo-UWM6 (rxn46641)